RAET1G
Organism: Homo sapiens
Protein name: UL-16 binding protein 5

Receptors in cell-cell communication lists:
- KLRK1 (NKG2-D type II integral membrane protein): listed by CellChatDB (via LIANA), CellChatDB v2, CellTalkDB, ConnectomeDB2025, NicheNet v2, connectomeDB2020; MHC-I signalling; cell-cell contact; plasma membrane ligand; PMID 24223577, 19424970, 26041808, 29651291
- HCST+KLRK1: listed by CellPhoneDB (via LIANA), LIANA consensus, OmniPath ligrecextra
- HCST (Hematopoietic cell signal transducer): listed by NicheNet v2
- KLRK1+HCST: listed by CellPhoneDB v5; Signaling by Killer Cell Lectin Like Receptor K1; ligand-receptor; PMID 24223577